Pathway figure: Infarction Induced Myocardial Apoptosis and ARC Activation
Paper: Infarction Induced Myocardial Apoptosis and ARC Activation. Daryoush Ekhterae, et al. J Surg Res. ;166(1):10.1016/j.jss.2009.05.002. PMC3817619, F7
Text mining of the figure suggests these Homo sapiens genes: TNFRSF1B, TNFRSF10C, ARC, TNFRSF10D, TNFRSF10B, BAX, TNFRSF10A, TNFRSF1A, FAS

Caption: The extrinsic pathway is blocked by ARC’s ability to bind heterotrophically to Fas and FADD and prevent assembly of the death-inducing signaling complex (DISC). Subsequently, activation of caspase-8 is inhibited and apoptosis is prevented. ARC blocks the intrinsic pathway with its ability to bind to BAX and block BAX’s conformational activation and translocation to the mitochondria.
